MNXR132809: bis(5'-adenosyl)-triphosphatase

Reaction: 1H-imidazole (MNXM1364499) + AMP (MNXM728294) = Adenosine-5'-phosphoimidazolide (MNXM166888) + H2O (WATER)
Not balanced or not checked.
EC numbers: 3.6.1.29 (bis(5'-adenosyl)-triphosphatase)

The same reaction in each source database:
- SABIO-RK 6603: H2O + Adenosine-5'-phosphoimidazolide = AMP + Imidazole
